OR5F1 (Homo sapiens): relations recorded in Comparative Toxicogenomics Database

OR5F1 is affected by 2-palmitoylglycerol [PMID 37199045].